Curated chemical-gene interactions, Comparative Toxicogenomics Database
Organism: organism not stated

The compound results in decreased activity of protein:
- AKR1B10 (PMID 21640744)

Interactions in context:
- [the compound results in decreased activity of AKR1B10 protein] which results in increased susceptibility to Daunorubicin (PMID 21640744)
- [the compound results in decreased activity of AKR1B10 protein] which results in increased susceptibility to Idarubicin (PMID 21640744)

Compound: epalrestat (MeSH C038131)
